A pathway in Homo sapiens.

Interactions:
- (C12 FA, C7 FA, C8 FA, C9 FA, C10 FA, C4 FA, C6 FA) -- (C12 FA, C7 FA, C8 FA, C9 FA, C10 FA, C4 FA, C6 FA)
- (C14 FA, C16 FA, C18 FA, C15 FA, C17 FA) leads to Long chain fatty acid
- Long chain fatty acid -- Long chain fatty acid (catalysed by (ACSL4, ACSL1, ACSL2 (ACSF2), ACSL3))
- Long chain fatty acid is converted to Long chain acyl-CoA
- Long chain acyl-CoA + Carnitine leads to Long chain acyl-carnitine [extracellular region] + CoASH [extracellular region] (catalysed by CPT1A [extracellular region]; linked disease: Carnitine palmitoyl- transferase I deficiency)
- Long chain acyl-carnitine [extracellular region] -- Long chain acyl-carnitine [extracellular region] (also taking part, side not shown in the drawing: Carnitine [extracellular region]; catalysed by SLC25A20 [extracellular region]; linked disease: Carnitine acylcarnitine translocase deficiency)
- Long chain acyl-carnitine [extracellular region] + CoASH [extracellular region] leads to Long chain acyl-CoA [extracellular region] + Carnitine [extracellular region] (catalysed by CPT2 [extracellular region]; linked disease: Carnitine palmitoyl- transferase II deficiency)
- Long chain acyl-CoA [extracellular region] leads to C18 Acyl-CoA [extracellular region]
- Long chain acyl-CoA [extracellular region] leads to C16 Acyl-CoA [extracellular region]
- Long chain acyl-CoA [extracellular region] leads to C14 Acyl-CoA [extracellular region]
- C18 Acyl-CoA [extracellular region] + FAD+ [extracellular region] is converted to C18 Enoyl-CoA [extracellular region] + FADH2 [extracellular region] (catalysed by ACADVL [extracellular region]; linked disease: Very long-chain acyl CoA dehydrogenase deficiency)
- C18 Enoyl-CoA [extracellular region] is converted to C16 Acyl-CoA [extracellular region] (catalysed by LCHAD (HADHA):LCEH (HADHA):LKAT (HADHB) complex)
- C16 Acyl-CoA [extracellular region] leads to C16 Acyl-CoA [extracellular region]
- C16 Acyl-CoA [extracellular region] is converted to C16 Enoyl-CoA [extracellular region] (catalysed by ACADVL [extracellular region]; linked disease: Very long-chain acyl CoA dehydrogenase deficiency)
- C16 Enoyl-CoA [extracellular region] is converted to C14 Acyl-CoA [extracellular region] (catalysed by LCHAD (HADHA):LCEH (HADHA):LKAT (HADHB) complex)
- C14 Acyl-CoA [extracellular region] leads to C14 Acyl-CoA [extracellular region]
- C14 Acyl-CoA [extracellular region] is converted to C14 Enoyl-CoA [extracellular region] (catalysed by ACADVL [extracellular region]; linked disease: Very long-chain acyl CoA dehydrogenase deficiency)
- C14 Enoyl-CoA [extracellular region] is converted to C12 acyl-CoA [extracellular region] + Acetyl-CoA [extracellular region] (catalysed by LCHAD (HADHA):LCEH (HADHA):LKAT (HADHB) complex; linked disease: Mitochondrial trifunctional protein deficiency, Isolated deficiency of long-chain 3-hydroxyacyl- CoA dehydrogenase, Isolated deficiency of long-chain 3-ketoacyl CoA thiolase)
- Carnitine -- Carnitine (catalysed by SLC22A5; linked disease: Carnitine transporter deficiency)
- Enoyl-CoA [extracellular region] leads to 3-OH acyl-CoA [extracellular region] (catalysed by LCEH (HADHA) [extracellular region]; promoted by H2O [extracellular region]; dashed line)
- 3-OH acyl-CoA [extracellular region] leads to 3-ketoacyl-CoA [extracellular region] + NADH + H+ [extracellular region] (catalysed by LCHAD (HADHA) [extracellular region]; promoted by NAD+ [extracellular region]; dashed line)
- 3-ketoacyl-CoA [extracellular region] leads to Acetyl-CoA [extracellular region] (catalysed by LKAT (HADHB) [extracellular region]; dashed line)
- LCHAD (HADHA) [extracellular region] leads to Isolated deficiency of long-chain 3-hydroxyacyl- CoA dehydrogenase [extracellular region] (dashed line)
- 2,4 Dienoyl-CoA leads to cis-D3-Enoyl-CoA (catalysed by PECR)
- cis-D3-Enoyl-CoA leads to Trans-D2-enoyl-CoA (catalysed by DCI (ECI1))
- Trans-D2-enoyl-CoA leads to 3-L-Hydroxyacyl-CoA (catalysed by EHHADH)
- 3-L-Hydroxyacyl-CoA leads to 3-Ketoacyl-CoA (catalysed by (HADHA, HADHSC))
- 3-Ketoacyl-CoA leads to Acyl-CoA (n-2) + Acetyl-CoA (catalysed by SCP2)
- LKAT (HADHB) [extracellular region] leads to Isolated deficiency of long-chain 3-ketoacyl CoA thiolase [extracellular region] (dashed line)

Also drawn, without a connecting line: Acyl-CoA [extracellular region]; ACADL; ACADM; ACADM [extracellular region]; ACADS; ACADS [extracellular region]; ACADL [extracellular region]

Genes and proteins (19): SCP2, EHHADH, ECI1, ACADS, HADHA, ACADL, ACADM, HADH, PECR, ACSL4, CPT1A, ACSL1, CPT2, ACSF2, ACSL3, SLC25A20, ACADVL, SLC22A5, HADHB

Metabolites: 3-Ketoacyl-CoA (CHEBI:57347), cis-D3-Enoyl-CoA, Acetyl-CoA (CAS 72-89-9), 3-L-Hydroxyacyl-CoA, Trans-D2-enoyl-CoA (CHEBI:10723), Acyl-CoA (n-2) (CHEBI:17984), 2,4 Dienoyl-CoA, CoASH (CHEBI:15346), Long chain acyl-CoA (CHEBI:83139), Carnitine (CHEBI:3424), Long chain acyl-CoA, FAD+, Acyl-CoA, Long chain acyl-carnitine, Long chain fatty acid (CHEBI:15904), C12 FA (CHEBI:141075), C14 FA (CHEBI:140940), C16 FA (CHEBI:140943), C18 FA (CHEBI:140947), C15 FA (CHEBI:140942), C17 FA (CHEBI:140945), C7 FA (CHEBI:141070), C8 FA (CHEBI:141071), C9 FA (CHEBI:141072), C10 FA (CHEBI:78118), C4 FA (CHEBI:78115), C6 FA (CHEBI:78116), C18 Acyl-CoA, C16 Acyl-CoA, C14 Acyl-CoA, C18 Enoyl-CoA, C16 Enoyl-CoA, C14 Enoyl-CoA, FADH2, C12 acyl-CoA

Pathway name: Mitochondrial fatty acid oxidation disorders
Organism: Homo sapiens. WikiPathways WP5123.
Classified as: carnitine palmitoyltransferase II deficiency; fatty acid beta degradation pathway; classic metabolic pathway; carnitine-acylcarnitine translocase deficiency; carnitine palmitoyltransferase I deficiency; carnitine palmitoyltransferase I deficiency pathway

Fatty Acids (FAs) consists of several chain lengths (short, medium and long chain), which all need to be converted to CoA-bound esters to cross the inner mitochondrial membrane. The long-chain lengths however also need additional carnitine esterification.

Several diseases are linked to the proteins in this pathway, which can be categorized into four groups: 1. entry of long-chain FAs into mitochondria disorders; 2. intra-mitochondrial beta-oxidation membrane-bound proteins defects involving long-chain FAs; 3. intra-mitochondrial beta-oxidation matrix proteins defects involving short and medium-chain FAs; 4. impaired electron transfer to Oxidative phosphorylation (OXPHOS) system. 

This pathway has been inspired by Chapter 17 of the book of Blau (ISBN 3642403360 (978-3642403361)), edition 4 and build on top of the original Mitochondrial long chain fatty acid beta-oxidation pathway.

Proteins on this pathway have targeted assays available via the CPTAC Assay Portal.

Diagram labels: C4-C12 Short and medium chain FAs (saturated); C14-C18 long chain FAs (saturated); Plasma membrane; Carnitine transporter; Long-chain FA transporters; Outer mitochondrial membrane; Inner mitochondrial membrane; Beta-oxidation long-chain substrates; Beta-oxidation short- and medium-chain substrates; Alpha subunit; Beta subunit; Mitochondrial trifunctional protein complex (mTFP or MTP)
Notes on components:
- HADHA: similiar to: ECHA RAT
- ACADS: short-chain specific acyl-CoA dehydrogenase
- LCHAD (HADHA): long-chain 3-hydroxyacyl-CoA dehydrogenase
- LCHAD (HADHA): Position 498+510 in amino acid sequence [PMID:30850536]
- ACADL: long-chain specific acyl-CoA dehydrogenase
- ACADM: medium-chain specific acyl-CoA dehydrogenase
- C10 FA: Annotated with anion ID
- C4 FA: Annotated with anion ID
- C6 FA: Annotated with anion ID
- LCEH (HADHA): long-chain enoyl-CoA hydratase
- LCEH (HADHA): Position 151+173 in amino acid sequence [PMID:30850536]
- LKAT (HADHB): long-chain 3-ketoacyl-CoA thiolase
Literature for components:
- LCHAD (HADHA): PMID 30850536
- LCEH (HADHA): PMID 30850536
References:
- Rinaldo P et al. (2002) Fatty acid oxidation disorders. Annu Rev Physiol. PMID 11826276
- Xia C et al. (2019) Crystal structure of human mitochondrial trifunctional protein, a fatty acid β-oxidation metabolon. Proc Natl Acad Sci U S A. PMID 30850536
- Blau, N. et al. (2014) Physician's Guide to the Diagnosis, Treatment, and Follow-Up of Inherited Metabolic Diseases, Chapter 17 ISBN 978-3-642-40337-8. PMID NA